(3S)-9,10-dihydroxy-7-methoxy-3-(2-oxopropyl)-1H,3H,4H-naphtho[2,3-c]pyran-1-one (cpd38776) in ModelSEED biochemistry

formula C17H16O6, charge 0; SMILES COc1cc(O)c2c(O)c3c(cc2c1)C[C@@H](CC(C)=O)OC3=O; InChIKey IAKUBBVEJZWVIH-GFCCVEGCSA-N

ChEBI 146011

Formed in:
- 2 H+ + Donor-H2 + 9,10-dihydroxy-7-methoxy-3-(2-oxopropyl)-1H-benzo[g]isochromen-1-one <=> Sulfur-Acceptors + (3S)-9,10-dihydroxy-7-methoxy-3-(2-oxopropyl)-1H,3H,4H-naphtho[2,3-c]pyran-1-one (rxn55353)
Consumed in:
- NADPH + O2 + H+ + (3S)-9,10-dihydroxy-7-methoxy-3-(2-oxopropyl)-1H,3H,4H-naphtho[2,3-c]pyran-1-one => H2O + NADP + semiviriditoxin (rxn55351)